Organisms with evidence: Crepis alpina
Source: PlantCyc 17.0

Reaction steps:
1. a [glycerolipid]-linoleate + dioxygen + a ferrocytochrome b5 + H+ => a [glycerolipid]-crepenynate + a ferricytochrome b5 + H2O (EC 1.14.19.39)
   enzyme: delta12 linoleate acetylenase [Crepis alpina], encoded by Crep1; evidence: PMID 9572738. Note: An acetylenase activity converting linoleate to crepenynate was detected in microsomes of Crepis alpine. Subsequently, a cDNA encoding the acetylenase has been cloned from Crepis alpina. Crepenynate was detected in transgenic yeast grown on linoleate containing medium. When the cDNA was expressed in Arabidopsis seed, 25% crepenynate was found in the seed oil.

Genes (1): Crep1

This is the pathway crepenynate biosynthesis

Identifier: PWY-6013
Pathway class: Polyunsaturated Fatty Acid Biosynthesis; Fatty Acid Containing acetylenic bond Biosynthesis
Expected taxonomic range: Viridiplantae
References: PMID 9572738

Summary:
Crepenynic acid is an unusual fatty acid containing a triple bond, acetylenic bond. It was found in high concentration (70%) in Crepis alpina seed oil. Crepenynic acid can be converted by alkali isomerization to 8,10,12-octadecatrienoic acid and C18 cyclohexadiene monocarboxylic acid, which are valuable in high quality coatings lubricants production.
